# pyruvate:[dihydrolipoyllysine-residue acetyltransferase]-lipoyllysine 2-oxidoreductase (decarboxylating, acceptor-acetylating)
KEGG reaction R01699

Equation
Pyruvate + Enzyme N6-(lipoyl)lysine <=> [Dihydrolipoyllysine-residue acetyltransferase] S-acetyldihydrolipoyllysine + CO2

Compounds
CO2 (C00011, CO2)
Pyruvate (C00022, C3H4O3)
Enzyme N6-(lipoyl)lysine (C15972, C8H14NOS2R)
[Dihydrolipoyllysine-residue acetyltransferase] S-acetyldihydrolipoyllysine (C16255, C10H18NO2S2R)

Substrate-product pairs
Enzyme N6-(lipoyl)lysine / [Dihydrolipoyllysine-residue acetyltransferase] S-acetyldihydrolipoyllysine (RC00627)

Enzymes
pyruvate dehydrogenase (acetyl-transferring) (EC 1.2.4.1)

Orthologs
pyruvate dehydrogenase E1 component subunit alpha (PDHA, pdhA, K00161): human PDHA1, PDHA2; budding yeast PDA1; Arabidopsis PDH-E1_ALPHA, IAR4, E1_ALPHA
pyruvate dehydrogenase E1 component subunit beta (PDHB, pdhB, K00162): human PDHB; budding yeast PDB1; Arabidopsis PDH-E1_BETA, AT2G34590, MAB1
pyruvate dehydrogenase E1 component (aceE, K00163): E. coli aceE

Comment
pyruvate dehydrogenase complex: pyruvate dehydrogenase
a part of multi-step reaction (see R00209, R01699+R02569+R07618)
subsequently R02569
TPP-dependent enzyme (see R00014+R03270)

Cross-references
RHEA: 19192
